EC 3.2.1.B35: Thermococcus kodakaraensis beta-glycosidase (BRENDA)
Reaction: Exo-type beta-glycosidase activity with cellobiose, cellotriose, cellotetraose or cellopentaose. In vitro it shows high catalytic efficiency with 4-nitrophenyl beta-D-glucopyranoside or 4-nitrophenyl beta-D-mannopyranoside, and lower catalytic efficiency with 4-nitrophenyl beta-D-galactopyranoside or 4-nitrophenyl beta-D-xylopyranoside
Class: Hydrolases > Glycosylases > Glycosidases, i.e. enzymes that hydrolyse O- and S-glycosyl compounds
Synonyms: Pyrococcus kodakaraensis beta-glycosidase
BRENDA pathways: cellulose degradation
KEGG pathways: Starch and sucrose metabolism
MetaCyc pathways: cellulose degradation I (cellulosome); cellulose degradation II (fungi)

Ezaki, S.; Miyaoku, K.; Nishi, K.; Tanaka, T.; Fujiwara, S.; Takagi, M.; Atomi, H.; Imanaka, T. Gene analysis and enzymatic properties of thermostable beta-glycosidase from Pyrococcus kodakaraensis KOD1 (1999), J. Biosci. Bioeng., 88, 130-135.
Organisms: Thermococcus kodakarensis
Protein: Q9YGB8
Substrates and products: 4-nitrophenyl beta-D-galactopyranoside + H2O -> 4-nitrophenol + beta-D-galactopyranose; 4-nitrophenyl beta-D-glucopyranoside + H2O -> 4-nitrophenol + D-glucopyranose; 4-nitrophenyl beta-D-mannopyranoside + H2O -> 4-nitrophenol + beta-D-mannopyranose; 4-nitrophenyl beta-D-xylopyranoside + H2O -> 4-nitrophenol + beta-D-xylopyranose; cellobiose + H2O -> 2 D-glucose; cellopentaose + 4 H2O -> 5 D-glucose; cellotetraose + 3 H2O -> 4 D-glucose; cellotriose + 2 H2O -> 3 D-glucose; exo-type beta-glycosidase. The enzyme also harbors transglycosylation activity
KM: 0.254 mM for 4-nitrophenyl beta-D-mannopyranoside (pH 6.5, 80°C); 1.79 mM for 4-nitrophenyl beta-D-glucopyranoside (pH 6.5, 80°C); 8.37 mM for 4-nitrophenyl beta-D-mannopyranoside (pH 6.5, 80°C); 34.6 mM for 4-nitrophenyl beta-D-galactopyranoside (pH 6.5, 80°C)
kcat: 186 s-1 for 4-nitrophenyl beta-D-mannopyranoside (pH 6.5, 80°C); 243 s-1 for 4-nitrophenyl beta-D-mannopyranoside (pH 6.5, 80°C); 1650 s-1 for 4-nitrophenyl beta-D-glucopyranoside (pH 6.5, 80°C); 3270 s-1 for 4-nitrophenyl beta-D-galactopyranoside (pH 6.5, 80°C)
kcat/KM: 22 mM-1 s-1 for 4-nitrophenyl beta-D-mannopyranoside (pH 6.5, 80°C); 94 mM-1 s-1 for 4-nitrophenyl beta-D-galactopyranoside (pH 6.5, 80°C); 922 mM-1 s-1 for 4-nitrophenyl beta-D-glucopyranoside (pH 6.5, 80°C); 957 mM-1 s-1 for 4-nitrophenyl beta-D-mannopyranoside (pH 6.5, 80°C)
Subunits: x * 56000, SDS-PAGE
Molecular weight: 56000 Da (x * 56000, SDS-PAGE)
pH optimum: 6.5
Temperature optimum: 75 °C (assay at); 100 °C
Thermal stability: 90 °C (half-life: more than 22 h); 100 °C (half-life: less than 1 h)
Names used: Pyrococcus kodakaraensis beta-glycosidase

Hwa, K.Y.; Subramani, B.; Shen, S.T.; Lee, Y.M. Exchange of active site residues alters substrate specificity in extremely thermostable beta-glycosidase from Thermococcus kodakarensis KOD1 (2015), Enzyme Microb. Technol., 77, 14-20.
Organisms: Thermococcus kodakarensis
Protein: Q9YGB8
Substrates and products: 4-nitrophenyl beta-D-fucopyranoside + H2O -> 4-nitrophenol + beta-D-fucopyranose; 4-nitrophenyl beta-D-glucopyranoside + H2O -> 4-nitrophenol + D-glucopyranose; 4-nitrophenyl beta-D-mannopyranoside + H2O -> 4-nitrophenol + beta-D-mannopyranose; the enzyme shows beta-glucosidase, beta-mannosidase, beta-fucosidase and beta-galactosidase activities
KM: 0.4 mM for 4-nitrophenyl beta-D-mannopyranoside (80°C, pH not specified in the publication, mutant enzyme D206N); 0.94 mM for 4-nitrophenyl beta-D-fucopyranoside (80°C, pH not specified in the publication, wild-type enzyme); 1.08 mM for 4-nitrophenyl beta-D-mannopyranoside (80°C, pH not specified in the publication, wild-type enzyme); 1.29 mM for 4-nitrophenyl beta-D-fucopyranoside (80°C, pH not specified in the publication, mutant enzyme D206N); 4.6 mM for 4-nitrophenyl beta-D-glucopyranoside (80°C, pH not specified in the publication, wild-type enzyme); 9.23 mM for 4-nitrophenyl beta-D-glucopyranoside (80°C, pH not specified in the publication, mutant enzyme D206N)
kcat: 20.69 s-1 for 4-nitrophenyl beta-D-mannopyranoside (80°C, pH not specified in the publication, mutant enzyme D206N); 50.99 s-1 for 4-nitrophenyl beta-D-mannopyranoside (80°C, pH not specified in the publication, wild-type enzyme); 227.6 s-1 for 4-nitrophenyl beta-D-glucopyranoside (80°C, pH not specified in the publication, wild-type enzyme); 322.3 s-1 for 4-nitrophenyl beta-D-fucopyranoside (80°C, pH not specified in the publication, wild-type enzyme); 323.4 s-1 for 4-nitrophenyl beta-D-fucopyranoside (80°C, pH not specified in the publication, mutant enzyme D206N); 340.6 s-1 for 4-nitrophenyl beta-D-glucopyranoside (80°C, pH not specified in the publication, mutant enzyme D206N)
kcat/KM: 36.9 mM-1 s-1 for 4-nitrophenyl beta-D-glucopyranoside (80°C, pH not specified in the publication, mutant enzyme D206N); 47.2 mM-1 s-1 for 4-nitrophenyl beta-D-mannopyranoside (80°C, pH not specified in the publication, wild-type enzyme); 49.48 mM-1 s-1 for 4-nitrophenyl beta-D-glucopyranoside (80°C, pH not specified in the publication, wild-type enzyme); 51.7 mM-1 s-1 for 4-nitrophenyl beta-D-mannopyranoside (80°C, pH not specified in the publication, mutant enzyme D206N); 250.7 mM-1 s-1 for 4-nitrophenyl beta-D-fucopyranoside (80°C, pH not specified in the publication, mutant enzyme D206N); 342.8 mM-1 s-1 for 4-nitrophenyl beta-D-fucopyranoside (80°C, pH not specified in the publication, wild-type enzyme)
Variants: D206N (mutation alters the catalytic turn-over rate for glucosidase and mannosidase activities with fucosidase activity remain unchanged); D206Q (catalytically inactive mutant enzyme. The extended side chain of D206Q is predicted to affect the substrate binding during catalysis); E207S (catalytically inactive mutant enzyme); E399S (catalytically inactive mutant enzyme); Q77R (catalytically inactive mutant enzyme. Q77R might have made some changes in three dimensional structure due to its electrostatic effect and lost its catalytic activity)
Subunits: dimer (wild-type and mutant enzymes (Q77R, D206N, D206Q, E207S and E399S))
Temperature optimum: 95-100 °C
Temperature range: 60-100 °C (60°C: about 40% of maximal activity, 95-100°C: optimum)
Cloning: expression in Escherichia coli